# destrin
KEGG ortholog K10363
Symbol: DSTN

[Genes in model organisms]
* Homo sapiens (human): DSTN, DSTNP4
* Rattus norvegicus (rat): Dstn
